FES1 (SGD:S000000305)
GO-CAM causal activity model. Organism: Saccharomyces cerevisiae S288C.

Annotated activities:
- FES1 has adenyl-nucleotide exchange factor activity [direct assay: PMID 12052876]
- FES1 acts in cytoplasm protein quality control by the ubiquitin-proteasome system [direct assay: PMID 23530227]
Other statements:
- FES1 (located in cytosol) [direct assay: PMID 12052876]